Curated chemical-gene interactions, Comparative Toxicogenomics Database
Organism: Mus musculus

Effects on cell and tissue processes:
- the compound results in increased negative regulation of cell population proliferation, in Macrophages, Cell Line, Tumor (PMID 32112863)

Compound: Meglumine Antimoniate (MeSH D000077485)
